Phenylalanine, tyrosine and tryptophan biosynthesis in Lacticaseibacillus casei BL23
Subsystem of Koduru2022 - Lactobacillus casei BL23 (BioModels MODEL2210190002), a genome-scale metabolic model of Lacticaseibacillus casei BL23. It holds 23 reactions and 19 genes.

- 3-Dehydroshikimate + H+ + NADPH <=> NADP+ + Shikimate in the cytoplasm. shikimate dehdrogenase (EC 1.1.1.25), encoded by COBRAProtein494 [LCABL_RS02675] or COBRAProtein495 [LCABL_RS02685].
- 4-Methyl-2-oxopentanoate + L-Tyrosine <=> 3-(4-Hydroxyphenyl)pyruvate + L-Leucine in the cytoplasm. aromatic amino acid aminotransferase tyrosine (EC 2.6.1.5), encoded by COBRAProtein451 [LCABL_RS08055].
- 2-Oxoglutarate + L-Tyrosine <=> 3-(4-Hydroxyphenyl)pyruvate + L-Glutamate in the cytoplasm. tyrosine transaminase (EC 2.6.1.5), encoded by COBRAProtein325 [LCABL_RS08050].
- (S)-3-Methyl-2-oxopentanoate + L-Tyrosine <=> 3-(4-Hydroxyphenyl)pyruvate + L-Isoleucine in the cytoplasm. aromatic amino acid aminotransferase tyrosine (EC 2.6.1.5), encoded by COBRAProtein449 [LCABL_RS08060].
- Indolepyruvate + L-Tyrosine <=> 3-(4-Hydroxyphenyl)pyruvate + L-Tryptophan in the cytoplasm. aromatic amino acid aminotransferase tyrosine (EC 2.6.1.5), encoded by COBRAProtein327 [LCABL_RS08065].
- Phenylpyruvate + L-Tyrosine <=> 3-(4-Hydroxyphenyl)pyruvate + L-Phenylalanine in the cytoplasm. aromatic amino acid aminotransferase tyrosine (EC 2.6.1.5), encoded by COBRAProtein559 [LCABL_RS13755] or COBRAProtein37 [LCABL_RS11405].
- 2-Oxoglutarate + L-Phenylalanine <=> L-Glutamate + Phenylpyruvate in the cytoplasm. phenylalanine transaminase (EC 2.6.1.58), encoded by COBRAProtein325 [LCABL_RS08050].
- L-Glutamate + keto-Phenylpyruvate <=> 2-Oxoglutarate + L-Phenylalanine in the cytoplasm. aromatic amino acid aminotransferase (EC 2.6.1.57), encoded by COBRAProtein37 [LCABL_RS11405] or COBRAProtein559 [LCABL_RS13755].
- 4-Methyl-2-oxopentanoate + L-Phenylalanine <=> L-Leucine + Phenylpyruvate in the cytoplasm. aromatic amino acid aminotransferase phenylalanine (EC 2.6.1.58), encoded by COBRAProtein325 [LCABL_RS08050].
- 4-Methyl-2-oxopentanoate + L-Tryptophan <=> Indolepyruvate + L-Leucine in the cytoplasm. aromatic amino acid aminotransferase tryptophan (EC 2.6.1.27), encoded by COBRAProtein73 [LCABL_RS04585] or COBRAProtein108 [LCABL_RS08345] or COBRAProtein325 [LCABL_RS08050].
- Indolepyruvate + L-Phenylalanine <=> Phenylpyruvate + L-Tryptophan in the cytoplasm. aromatic amino acid aminotransferase phenylalanine (EC 2.6.1.58), encoded by COBRAProtein325 [LCABL_RS08050].
- (S)-3-Methyl-2-oxopentanoate + L-Phenylalanine <=> L-Isoleucine + Phenylpyruvate in the cytoplasm. aromatic amino acid aminotransferase phenylalanine (EC 2.6.1.58), encoded by COBRAProtein325 [LCABL_RS08050].
- (S)-3-Methyl-2-oxopentanoate + L-Tryptophan <=> L-Isoleucine + Indolepyruvate in the cytoplasm. aromatic amino acid aminotransferase tryptophan (EC 2.6.1.27), encoded by COBRAProtein73 [LCABL_RS04585] or COBRAProtein108 [LCABL_RS08345] or COBRAProtein325 [LCABL_RS08050].
- Chorismate => Prephenate in the cytoplasm. chorismate mutase (EC 5.4.99.5), encoded by COBRAProtein556 [LCABL_RS03440].
- L-Arogenate + Oxaloacetate <=> L-Aspartate + Prephenate in the cytoplasm. L arogenate 2 oxoglutarate aminotransferase, encoded by COBRAProtein73 [LCABL_RS04585].
- 3-Dehydroshikimate + H+ + NADH => NAD+ + Shikimate in the cytoplasm. shikimate:NAD+ 3-oxidoreductase (EC 1.1.1.282), encoded by COBRAProtein495 [LCABL_RS02685].
- Phosphoenolpyruvate + Shikimate 5-phosphate <=> 5-O-(1-Carboxyvinyl)-3-phosphoshikimate + Phosphate in the cytoplasm. 3-phosphoshikimate 1-carboxyvinyltransferase (EC 2.5.1.19), encoded by COBRAProtein517 [LCABL_RS13365].
- H2O + (Indol-3-yl)acetamide <=> Indole-3-acetate + Ammonium in the cytoplasm. amidase (EC 3.5.1.4), encoded by COBRAProtein639 [LCABL_RS14515] or COBRAProtein640 [LCABL_RS14800].
- Anthranilate + 5-Phospho-alpha-D-ribose 1-diphosphate => Diphosphate + N 5 Phospho D ribosyl anthranilate in the cytoplasm. anthranilate phosphoribosyltransferase (EC 2.4.2.18), encoded by COBRAProtein641 [LCABL_RS00395].
- N 5 Phospho D ribosyl anthranilate <=> 1 2 Carboxyphenylamino 1 deoxy D ribulose 5 phosphate in the cytoplasm. phosphoribosylanthranilate isomerase (EC 5.3.1.24), encoded by COBRAProtein688 [LCABL_RS00385].
- 1 2 Carboxyphenylamino 1 deoxy D ribulose 5 phosphate + H+ => C 3 Indolyl glycerol 3 phosphate + CO2 + H2O in the cytoplasm. indole 3 glycerol phosphate synthase (EC 4.1.1.48), encoded by COBRAProtein654 [LCABL_RS00390].
- C 3 Indolyl glycerol 3 phosphate <=> Glyceraldehyde 3-phosphate + Indole in the cytoplasm. indole-3-glycerol-phosphate lyase (EC 4.1.2.8, 4.2.1.20), encoded by COBRAProtein668 [LCABL_RS00380] and COBRAProtein667 [LCABL_RS00375].
- Indole + L-Serine => H2O + L-Tryptophan in the cytoplasm. tryptophan synthase indole (EC 4.2.1.122, 4.2.1.20), encoded by COBRAProtein668 [LCABL_RS00380] and COBRAProtein667 [LCABL_RS00375].

Genes: COBRAProtein325, COBRAProtein494, COBRAProtein495, COBRAProtein451, COBRAProtein449, COBRAProtein327, COBRAProtein73, COBRAProtein108, COBRAProtein556, COBRAProtein37, COBRAProtein559, COBRAProtein517, COBRAProtein639, COBRAProtein640, COBRAProtein641, COBRAProtein654, COBRAProtein668, COBRAProtein667, COBRAProtein688